Npr2 mouse PMID:24431432
Organism: Mus musculus
Type: Gene Ontology causal activity model
Gene products: Nppc, Npr2, Prkg1

Activities:
1. activity of Npr2 [mutant phenotype: PMID 24431432]
   part of: collateral sprouting [PMID 24431432]

2. activity of Npr2 [direct assay: PMID 24431432]
   occurs in: neuron [PMID 24431432]

3. activity of Prkg1 [direct assay: PMID 24431432]
   occurs in: neuron [PMID 24431432]

4. activity of Nppc [direct assay: PMID 24431432]
   occurs in: hindbrain [PMID 24431432]

5. activity of Nppc [direct assay: PMID 24431432]
   occurs in: sensory neuron [PMID 24431432]